Signalling family: Signaling by Neurexin
Organism: Homo sapiens
Source: CellPhoneDB v5

Ligand -> receptor pairs (+ joins subunits):
- NRXN2 -> ADGRL1 (receptor-receptor)
- NRXN2 -> DAG1 (receptor-receptor; PMID 29100073)
- NRXN3 -> ADGRL1 (receptor-receptor)
- NRXN1 -> ADGRL1 (receptor-receptor)
- NRXN1 -> DAG1 (receptor-receptor; PMID 29100073)

Ligand-side genes: NRXN1 (Neurexin-1); NRXN2 (Neurexin-2); NRXN3 (Neurexin-3)
Receptor genes: ADGRL1 (Adhesion G protein-coupled receptor L1); DAG1 (Dystroglycan 1)